Reaction: (11E-octadecenoyl)-cholesterol [side 1] = (11E-octadecenoyl)-cholesterol [side 2]
Mass and charge balanced. Transport between compartments.
Compounds:
- (11E-octadecenoyl)-cholesterol (MNXM169520; chebi:234184), C45H78O2, charge 0, SMILES CCCCCC/C=C/CCCCCCCCCC(=O)O[C@H]1CC[C@@]2(C)C(=CC[C@H]3[C@@H]4CC[C@H]([C@H](C)CCCC(C)C)[C@@]4(C)CC[C@@H]32)C1

The same reaction in each source database:
- BiGG: 1-Vaccenoyl-Cholesterol, Cholesterol-Ester (18:1, Delta 11) [model boundary] = 1-Vaccenoyl-Cholesterol, Cholesterol-Ester (18:1, Delta 11) [extracellular]
- VMH: 1-Vaccenoyl-Cholesterol, Cholesterol-Ester (18:1, Delta 11) [extracellular] => 1-Vaccenoyl-Cholesterol, Cholesterol-Ester (18:1, Delta 11) [cytosol]
- VMH: 1-Vaccenoyl-Cholesterol, Cholesterol-Ester (18:1, Delta 11) [cytosol] => 1-Vaccenoyl-Cholesterol, Cholesterol-Ester (18:1, Delta 11) [lysosome]

Names: Exchange of 1-Vaccenoyl-Cholesterol, Cholesterol-Ester (18:1, Delta 11)

Source identifiers: BiGG EX_xolest181_hs_e, VMH XOLEST181_HSte, VMH XOLEST181tl
MetaNetX MNXR157228
